EC 2.4.2.36, NAD+---diphthamide ADP-ribosyltransferase (SABIO-RK enzyme)
Other names: NAD+:peptide-diphthamide N-(ADP-D-ribosyl)transferase; ADP-ribosyltransferase; mono(ADPribosyl)transferase; NAD---diphthamide ADP-ribosyltransferase
Class: Transferases > Glycosyltransferases > Pentosyltransferases

Reactions measured:
- NAD+ + Peptide diphthamide <-> Nicotinamide + Peptide N-(ADP-D-ribosyl)diphthamide